E-11-methyl-12-octadec-12-enoate-lipid (cpd36530) in ModelSEED biochemistry

formula C19H35OR, charge 0; SMILES *C(=O)CCCCCCCCCC(C)/C=C/CCCCC

Synonyms: a [glycerolipid]-(E)-11-methyl-12-octadec-12-enoate

MetaCyc E-11-methyl-12-octadec-12-enoate-lipid

Formed in:
- S-Adenosyl-L-methionine + Vaccenoyl-Lipid <=> S-Adenosyl-homocysteine + H+ + E-11-methyl-12-octadec-12-enoate-lipid (rxn45622)
Consumed in:
- O2 + Acceptor + E-11-methyl-12-octadec-12-enoate-lipid <=> H2O + Donor-H2 + epoxy-11-methyl-octadecadienoate-lipid (rxn44891)